CR2: innate immunity interactions
Curated in InnateDB. Organism: Homo sapiens.

C3 interacts with CR2 (physical association). nuclear magnetic resonance, PMID 19164292; solid phase assay, PMID 19164292
CEBPB interacts with CR2 (physical association; CR2 dna). chromatin immunoprecipitation assay, B cell, Burkitt lymphoma cell line, PMID 19487031
IFNA1 interacts with CR2 (physical association). solid phase assay, PMID 19164292
RBPJ interacts with CR2 (physical association; CR2 dna). chromatin immunoprecipitation assay, B cell, Burkitt lymphoma cell line, PMID 19487031